RHEA:49360: 2',2'-dihydroxy-2-oxospirilloxanthin = 2,2'-dioxospirilloxanthin + H2O

Left side:
- 2',2'-dihydroxy-2-oxospirilloxanthin: CHEBI:91230; formula C42H58O5, charge 0; SMILES COC(C)(C)C(=O)/C=C/C(C)=C/C=C/C(C)=C/C=C/C(C)=C/C=C/C=C(C)/C=C/C=C(C)/C=C/C=C(C)/C=C/C(O)(O)C(C)(C)OC
Right side:
- 2,2'-dioxospirilloxanthin: CHEBI:64793; formula C42H56O4, charge 0; SMILES COC(C)(C)C(=O)/C=C/C(C)=C/C=C/C(C)=C/C=C/C(C)=C/C=C/C=C(C)/C=C/C=C(C)/C=C/C=C(C)/C=C/C(=O)C(C)(C)OC
- H2O [water]: CHEBI:15377; formula H2O, charge 0; SMILES O
Reaction SMILES (left to right): COC(C)(C)C(=O)/C=C/C(C)=C/C=C/C(C)=C/C=C/C(C)=C/C=C/C=C(C)/C=C/C=C(C)/C=C/C=C(C)/C=C/C(O)(O)C(C)(C)OC>>COC(C)(C)C(=O)/C=C/C(C)=C/C=C/C(C)=C/C=C/C(C)=C/C=C/C=C(C)/C=C/C=C(C)/C=C/C=C(C)/C=C/C(=O)C(C)(C)OC.[H]O[H]
Status: approved, chemically balanced.
Cross-references: MetaCyc RXN-15631
Comment: RHEA:49360 part of RHEA:33035

Enzymes curated in Swiss-Prot (2 proteins, 2 organisms):
- Rhodobacter capsulatus (strain ATCC BAA-309 / NBRC 16581 / SB1003): crtA, Spheroidene monooxygenase (P17055; curator inference; PMID:19136077)
- Rubrivivax gelatinosus (Rhodocyclus gelatinosus) (Rhodopseudomonas gelatinosa): crtA, Spheroidene monooxygenase (Q83YH3; physiological direction left-to-right; curator inference; PMID:19136077)

Literature: PMID:20851979, PMID:19136077
